ypjB
Bacillus subtilis 168, DBTBS 4.1

Genes
Genes Synonyms Direction Genome position Function COG ID
ypjB
- 2361544..2362338

 

Operon evidence: downstream gene in in the opposite direction
Reference: Sorokin A, et al. (1996)
Comments: Genbank L47709

Promoters

Binding factor Regulation Location Absolute position Binding seq.(cis-element) Experimental evidence
SigE Promoter -39:+8 2362353..2362399 GTTGGTCTATCCTTGTCCCTTTCTTCATATTCTGTAAGGAGAGAGAG Eichenberger P, et al. (2003): AR, 5'-RACE-PCR
SpoIIID Negative ND ND ND Eichenberger P, et al. (2004): GS AR

Terminator

Terminator sequence Absolute position Position from stop codon Free energy [kcal/mol] Downstream of
TGAGGGGCGGCGGTCAGCCGCCTTTTTTCTATTACAT
     >>>>>>     <<<<<<
2361519..2361535
9..25
-14.7
ypjB
